A KEGG ortholog group

Pathways:
- Nucleocytoplasmic transport (map03013)
- Viral life cycle - HIV-1 (map03250)

Diseases:
- Limb-girdle muscular dystrophy (H00593)

Functional classification:
- KEGG Orthology (KO) > Brite Hierarchies > Protein families: genetic information processing > Transfer RNA biogenesis
- Transfer RNA biogenesis > Eukaryotic type > tRNA transport factors > tRNA import factors

The ortholog described above: transportin-3
KEGG ortholog K15436
Symbol: TRPO3, MTR10

Genes in model organisms:
- Homo sapiens (human): TNPO3
- Mus musculus (house mouse): Tnpo3
- Drosophila melanogaster (fruit fly): CG10950, Tnpo-SR
- Caenorhabditis elegans (nematode): tsr-1
- Saccharomyces cerevisiae (budding yeast): MTR10
- Arabidopsis thaliana (thale cress): AT1G12930, MOS14
- Rattus norvegicus (rat): Tnpo3
- Danio rerio (zebrafish): tnpo3
- Schizosaccharomyces pombe (fission yeast): mtr10
- Oryza sativa japonica (Japanese rice): 4350677, 9270745

References:
- Kataoka N et al. Transportin-SR, a nuclear import receptor for SR proteins. J Cell Biol 145:1145-52 (1999) doi:10.1083/jcb.145.6.1145
